Curated chemical-gene interactions, Comparative Toxicogenomics Database
Organism: Mus musculus

Interactions in context:
- the compound inhibits the reaction [Lipopolysaccharides results in increased expression of IFNB1 mRNA] (PMID 20023007)
- the compound inhibits the reaction [Lipopolysaccharides results in increased expression of IL6 protein] (PMID 20023007)
- the compound inhibits the reaction [Lipopolysaccharides results in increased phosphorylation of and results in increased activity of IRF3 protein] (PMID 20023007)
- the compound inhibits the reaction [Lipopolysaccharides results in increased phosphorylation of IRF3 protein] (PMID 20023007)
- the compound inhibits the reaction [Lipopolysaccharides results in increased phosphorylation of MAPK9 protein] (PMID 20023007)
- the compound inhibits the reaction [Lipopolysaccharides results in increased expression of MYD88 protein] (PMID 20023007)
- the compound inhibits the reaction [Lipopolysaccharides results in increased phosphorylation of NFKBIA protein] (PMID 20023007)
- the compound inhibits the reaction [[Lipopolysaccharides results in increased expression of NOS2 protein] which results in increased chemical synthesis of Nitric Oxide] (PMID 20023007)
- the compound inhibits the reaction [Lipopolysaccharides results in increased expression of TNF mRNA] (PMID 20023007)
- the compound inhibits the reaction [Lipopolysaccharides results in increased expression of TNF protein] (PMID 20023007)

Compound: ethyl N-allyl-N-(2-methyl-3-(4-(4-amidinophenoxycarbonyl)phenyl)propenoyl)aminoacetate methanesulfonate (MeSH C100807)
